MNXR166194: globoside alpha-N-acetylgalactosaminyltransferase

Reaction: UDP-N-acetyl-alpha-D-galactosamine (MNXM1100890) + a globoside Gb4Cer (d18:1(4E)) (MNXM1104521) = UDP (MNXM1102128) + a globoside Forssman (d18:1(4E)) (MNXM1108128)
Not balanced or not checked.
EC numbers: 2.4.1.88 (globoside alpha-N-acetylgalactosaminyltransferase)

The same reaction in each source database:
- Rhea 22164: a globoside Gb4Cer (d18:1(4E)) + UDP-N-acetyl-alpha-D-galactosamine = a globoside Forssman (d18:1(4E)) + UDP + H(+)
